MNXR169781: reaction in the MetaNetX namespace

Reaction: diphosphate (MNXM11) + 11,12-epoxy-(5Z,8Z,14Z)-eicosatrienoyl-CoA (MNXM163098) + AMP (MNXM728294) = (11S,12R)-epoxy-(5Z,8Z,14Z)-eicosatrienoate (MNXM163015) + ATP (MNXM3) + CoA (MNXM727276)
Mass and charge balanced.
Compounds:
- diphosphate (MNXM11; chebi:33019), HO7P2, charge -3, SMILES [H]OP(=O)([O-])OP(=O)([O-])[O-]
- 11,12-epoxy-(5Z,8Z,14Z)-eicosatrienoyl-CoA (MNXM163098; chebi:136115), C41H62N7O18P3S, charge -4, SMILES CCCCC/C=C\CC1OC1C/C=C\C/C=C\CCCC(=O)SCCNC(=O)CCNC(=O)[C@H](O)C(C)(C)COP(=O)([O-])OP(=O)([O-])OC[C@H]1O[C@@H](N2C=NC3=C2N=CN=C3N)[C@H](O)[C@@H]1OP(=O)([O-])[O-]
- AMP (MNXM728294; chebi:456215), C10H12N5O7P, charge -2, SMILES NC1=NC=NC2=C1N=CN2[C@@H]1O[C@H](COP(=O)([O-])[O-])[C@@H](O)[C@H]1O
- (11S,12R)-epoxy-(5Z,8Z,14Z)-eicosatrienoate (MNXM163015; chebi:131969), C20H31O3, charge -1, SMILES CCCCC/C=C\C[C@H]1O[C@H]1C/C=C\C/C=C\CCCC(=O)[O-]
- ATP (MNXM3; chebi:30616), C10H12N5O13P3, charge -4, SMILES NC1=NC=NC2=C1N=CN2[C@@H]1O[C@H](COP(=O)([O-])OP(=O)([O-])OP(=O)([O-])[O-])[C@@H](O)[C@H]1O
- CoA (MNXM727276; chebi:57287), C21H32N7O16P3S, charge -4, SMILES CC(C)(COP(=O)([O-])OP(=O)([O-])OC[C@H]1O[C@@H](N2C=NC3=C2N=CN=C3N)[C@H](O)[C@@H]1OP(=O)([O-])[O-])[C@@H](O)C(=O)NCCC(=O)NCCS

The same reaction in each source database:
- Rhea 52012: 11,12-epoxy-(5Z,8Z,14Z)-eicosatrienoate + ATP + CoA = 11,12-epoxy-(5Z,8Z,14Z)-eicosatrienoyl-CoA + AMP + diphosphate
